Receptor: ATP13A1
Organism: Homo sapiens
Protein name: Endoplasmic reticulum transmembrane helix translocase

Ligands in cell-cell communication lists:
1. Sodium: listed by MetaLinksDB; metabolite activation; score 616